Trimetrexate
Rattus norvegicus, Comparative Toxicogenomics Database, MeSH D016597

Interactions in context:
- GSTA3 protein results in decreased susceptibility to Trimetrexate (PMID 12872145)
